SynGO synapse annotation of Hapln1
GO-CAM causal activity model. Organism: Mus musculus.
Rationale: HPLN1 was identified in the proteome of the immuno-purified presynaptic active zone from mouse brain.. Experimental description: "C57BL/6N mice of both sexes and 12-13 weeks of age were obtained from Charles River (Sulzfeld, Germany) or from in-house breeding." p. 115
Gene products: Hapln1

Annotated activities:
1. activity of Hapln1 [cell fractionation, mass spectrometry: PMID 24534009]
   occurs in: synapse (part of brain) [PMID 24534009]